L-arginine biosynthesis in Streptomyces griseus subsp. griseus (strain JCM 4626 / CBS 651.72 / NBRC 13350 / KCC S-0626 / ISP 5235)

Class: Amino-acid biosynthesis

Regulator: Arginine repressor, gene argR (SGR_5964), UniProt B1W3B1
  Location: Cytoplasm
  Function: Regulates arginine biosynthesis genes.

Sub-pathway: N(2)-acetyl-L-ornithine from L-glutamate
Step 2 of 4: Acetylglutamate kinase, gene argB (SGR_5962), UniProt B1W3A9, EC 2.7.2.8
  N-acetyl-L-glutamate + ATP = N-acetyl-L-glutamyl 5-phosphate + ADP [RHEA:14629]
  Location: Cytoplasm
  Evidence for the pathway: by sequence model

Sub-pathway: carbamoyl phosphate from bicarbonate
Step 1 of 1: Carbamoyl phosphate synthase large chain, gene carB (SGR_6051), UniProt B1W463, EC 6.3.4.16, 6.3.5.5
  hydrogencarbonate + L-glutamine + 2 ATP + H2O = carbamoyl phosphate + L-glutamate + 2 ADP + phosphate + 2 H(+) [RHEA:18633]
  hydrogencarbonate + NH4(+) + 2 ATP = carbamoyl phosphate + 2 ADP + phosphate + 2 H(+) [RHEA:18029]
  Cofactors: Mg(2+), Mn(2+)
  Evidence for the pathway: by sequence model

Sub-pathway: L-arginine from L-ornithine and carbamoyl phosphate
Step 2 of 3: Argininosuccinate synthase, gene argG (SGR_5966), UniProt B1W3B3, EC 6.3.4.5
  L-citrulline + L-aspartate + ATP = 2-(N(omega)-L-arginino)succinate + AMP + diphosphate + H(+) [RHEA:10932]
  Location: Cytoplasm
  Evidence for the pathway: by sequence model
Step 3 of 3: Argininosuccinate lyase, gene argH (SGR_5967), UniProt B1W3B4, EC 4.3.2.1
  2-(N(omega)-L-arginino)succinate = fumarate + L-arginine [RHEA:24020]
  Location: Cytoplasm
  Evidence for the pathway: by sequence model
